Stress-Activated Signaling (SAS) Pathways of a Human Fungal Pathogen, Cryptococcus neoformans
The Stress-Activated Signaling (SAS) Pathways of a Human Fungal Pathogen, Cryptococcus neoformans. Kwang-Woo Jung, et al. Mycobiology. 2009 Sep;37(3):161-170. PMC3749383, F2

The C. neoformans PKC/Mpk1 pathway. The PKC (Protein kinase C)/Mpk1 pathway governs cell wall integrity and stress responses against nitrosative and oxidative damaging agents and anti-fungal drugs. This pathway is composed of several components including the small GTP-binding protein Rho1, PKC, Ser/Thr MAPKKK Bck1, MAPKK Mkk1/Mkk2, MAPK Mpk1, and Ipc1 (inositol-phosphorylceramide synthase-1), an enzyme which produces DAG (diacylglycerol) for activating PKC.

Candidate Homo sapiens genes, from OCR of the figure and alias matching: MAPK1, MAPK14, MAPK10, MAP2K4, MAP2K6, MAPK8, MAPK9, MAPK3, MAPK11, MAP2K5, MAP2K7, MAP2K3, MAPK12, MAPK13
